MYK-461
Rattus norvegicus, Comparative Toxicogenomics Database, MeSH C000605992

Effects on cell and tissue processes:
- MYK-461 results in increased negative regulation of tissue remodeling, in Heart Ventricles, Myocytes, Cardiac, Fibroblasts (PMID 33992697)
